Organism: Pseudomonas entomophila (strain DSM 28517 / CCUG 61470 / CECT 7985 / L48)

Member: Fructose-1,6-bisphosphatase class 1, gene fbp (PSEEN5106), UniProt Q1I3Q0, EC 3.1.3.11
  beta-D-fructose 1,6-bisphosphate + H2O = beta-D-fructose 6-phosphate + phosphate [RHEA:11064]
  Cofactors: Mg(2+)
  Location: Cytoplasm
  Evidence for the pathway: by sequence model
Member: Phosphoenolpyruvate carboxykinase (ATP), gene pckA (PSEEN0234), UniProt Q1IGK1, EC 4.1.1.49
  oxaloacetate + ATP = phosphoenolpyruvate + ADP + CO2 [RHEA:18617]
  Cofactors: Mn(2+)
  Location: Cytoplasm
  Evidence for the pathway: by sequence model
Member: Glucose-6-phosphate isomerase, gene pgi (PSEEN4737), UniProt Q1I4P0, EC 5.3.1.9
  alpha-D-glucose 6-phosphate = beta-D-fructose 6-phosphate [RHEA:11816]
  Location: Cytoplasm
  Evidence for the pathway: by sequence model
Member: Triosephosphate isomerase, gene tpiA (PSEEN0790), UniProt Q1IF47, EC 5.3.1.1
  D-glyceraldehyde 3-phosphate = dihydroxyacetone phosphate [RHEA:18585]
  Location: Cytoplasm
  Function: Involved in the gluconeogenesis. Catalyzes stereospecifically the conversion of dihydroxyacetone phosphate (DHAP) to D-glyceraldehyde-3-phosphate (G3P).
  Evidence for the pathway: by sequence model

Pathway: gluconeogenesis (carbohydrate biosynthesis) in Pseudomonas entomophila (strain DSM 28517 / CCUG 61470 / CECT 7985 / L48).
